Relations of Homo sapiens PTPRC in Comparative Toxicogenomics Database, through Pathway Commons
This database curates links between chemicals and genes. Its gene-to-gene pairs are inferred by rule, often only because both genes are linked to the same chemical, so the cited papers may not show a direct effect.

PTPRC has its expression controlled by HRH1 [PMID 11306145]; HRH2 [PMID 11306145]; OGT [PMID 32272438].
PTPRC is affected by 5-azacytidine [PMID 19194470]; Arsenic Trioxide [PMID 25410152]; CGP 52608 [PMID 28238834]; Calcimycin [PMID 25410152]; Delta(9)-tetrahydrocannabinol [PMID 32272438]; Gold [PMID 36057382]; T-2 toxin [PMID 34581912]; aflatoxin B1 [PMID 27153756]; all-trans-retinoic acid [PMID 16129123, 33167477]; beauvericin [PMID 32407736]; benzene [PMID 16188087]; benzo[a]pyrene [PMID 20064835, 21569818, 22316170]; butyric acid [PMID 34581912]; cadmium atom [PMID 24376830]; calcitriol [PMID 26485663]; cisplatin [PMID 27594783]; cordycepin [PMID 12398919]; dexamethasone [PMID 34742744]; dimethylarsinous acid [PMID 22771847]; enniatin [PMID 32407736]; ethyl methanesulfonate [PMID 23649840]; formaldehyde [PMID 23649840]; histamine [PMID 11306145]; isotretinoin [PMID 20436886]; lead(0) [PMID 20109038].
PTPRC is affected by methotrexate [PMID 17400583, 25339124]; methyl methanesulfonate [PMID 23649840]; nickel atom [PMID 24768652, 25583101]; paracetamol [PMID 26690555]; silicon dioxide [PMID 25895662]; tamibarotene [PMID 17229644]; tebuconazole [PMID 30458266]; tetrathiomolybdate(2-) [PMID 37290678].
PTPRC is in a complex with RORA.